perampanel
Mus musculus, Comparative Toxicogenomics Database, MeSH C551441

Effects on cell and tissue processes:
- perampanel affects the reaction [Hydrogen Sulfide results in decreased regulation of calcium ion transmembrane transport], in Cerebral Cortex, Neurons, Cells, Cultured (PMID 36882182)
- perampanel affects the reaction [Hydrogen Sulfide results in decreased regulation of cytosolic calcium ion concentration], in Cerebral Cortex, Neurons, Cells, Cultured (PMID 36882182)
- perampanel affects the reaction [tetramethylenedisulfotetramine affects regulation of neuronal action potential], in Hippocampus, Neurons, Neuroglia, Cells, Cultured (PMID 33483729)
